Causal activity model. Organism: Escherichia coli K-12.

1. acyl-[acyl-carrier-protein]-UDP-N-acetylglucosamine O-acyltransferase activity, enabled by LpxA [direct assay: PMID 3549716]
   UDP-N-acetyl-alpha-D-glucosamine => UDP-3-O-[(3R)-hydroxyacyl]-N-acetyl-alpha-D-glucosamine(2-) [PMID 3549716]
   occurs in: cytoplasm [PMID 18304323]
   part of: lipid A biosynthetic process [PMID 3549716]

2. UDP-3-O-acyl-N-acetylglucosamine deacetylase activity, enabled by LpxC [direct assay: PMID 10026271]
   UDP-3-O-[(3R)-hydroxyacyl]-N-acetyl-alpha-D-glucosamine(2-) => UDP-3-O-[(3R)-hydroxyacyl]-alpha-D-glucosamine(1-) [PMID 10026271]
   occurs in: cytoplasm [PMID 3288280]
   part of: lipid A biosynthetic process [PMID 8530464]

3. UDP-3-O-[(3R)-3-hydroxyacyl]-glucosamine N-acyltransferase activity, enabled by LpxD [direct assay: PMID 18422345, PMID 8366125]
   UDP-3-O-[(3R)-hydroxyacyl]-alpha-D-glucosamine(1-) => UDP-2,3-bis[(3R)-3-hydroxytetradecanoyl]-alpha-D-glucosamine(2-) [PMID 18422345]
   occurs in: cytoplasm [PMID 18304323]
   part of: lipid A biosynthetic process [PMID 8366125]

4. UDP-2,3-diacylglucosamine hydrolase activity, enabled by LpxH [direct assay, mutant phenotype: PMID 12000770, PMID 12000771]
   UDP-2,3-bis[(3R)-3-hydroxytetradecanoyl]-alpha-D-glucosamine(2-) => lipid X(2-) [PMID 12000770]
   occurs in: plasma membrane [GO_REF:0000043]
   part of: lipid A biosynthetic process [PMID 12000770, PMID 12000771]

5. lipid-A-disaccharide synthase activity, enabled by LpxB [direct assay: PMID 3049593, PMID 6370995]
   lipid X(2-) => 2,3,2',3'-tetrakis[(3R)-3-hydroxyacyl]-alpha-D-glucosaminyl-1,6-beta-D-glucosamine 1-phosphate(2-) [PMID 6370995]
   occurs in: extrinsic component of plasma membrane [PMID 19883124]
   part of: lipid A biosynthetic process [PMID 381294, PMID 6370995]

6. lipid-A 4'-kinase activity, enabled by LpxK [direct assay, mutant phenotype: PMID 9268317, PMID 9575203]
   2,3,2',3'-tetrakis[(3R)-3-hydroxyacyl]-alpha-D-glucosaminyl-1,6-beta-D-glucosamine 1-phosphate(2-) => a lipid IVA(4-) [PMID 9268317, PMID 9575203]
   occurs in: plasma membrane [PMID 9268317]
   part of: lipid A biosynthetic process [PMID 9268317, PMID 9575203]

Gene products: LpxA, LpxB, LpxC, LpxD, LpxH, LpxK

Model: lipid IV(A) biosynthesis pathway (Ecol)